fluorene-9-bisphenol
Homo sapiens, Comparative Toxicogenomics Database, MeSH C000655605

Fluorene-9-bisphenol results in decreased expression of mRNA:
- ABCA13, ABCA4, ACTG1P1, ACTG1P3, AJM1, ALKBH7, ANKRD18A, ANKRD24, ARL4AP3, ATOSBP1, BATF2, BCRP2, BMS1P4, BNIP3P11, C4orf46P3, CCDC102A, CCL19, CD160, CDC20P1, CEACAM8, CEBPD, CELF5, CELF6, CHURC1-FNTB, CIB2, CLCN3P1, CNGA4, CNIH2, CTNND2, CYP3A7, CYP4F59P, DAB1, DDX18P1, DEFA1B, DEFA3, DGCR6, DHRS4L1, DOHH, EDA, EPHX3, ESPNP, ESRP2, FBXL8, FFAR1, FLT4, FMC1-LUC7L2, FRG1JP, FTCD, FUT7, GSTO2, HBA1, HBA2, HBB, IGSF22, IL21, IL27, IL3, KARS1P3, KNDC1, KPNA7, LTK, MMP25, MMRN2, MOB4P1, MS4A3, MT1L, MTARC2, MTND4P9, MYO1A, MZB1, NME3, NODAL, NRTN, ODAD1, OVCA2, PDCD1, PHKG1, PIWIL2, PLP1, PLXDC1, POC1B-GALNT4, POU5F2, PPDPF, PRELID3BP4, PRSS21, PRSS35, QRSL1P3, RAB4B-EGLN2, RAB6B, RECQL4, RPL12P38, RPL17P50, RPL26P28, RPL26P36, SETSIP, SH2D7, SLC10A4, SLC22A20P, SLC4A10, SPNS3, TEKT5, TEX12, TEX54, TMEM191C, TMEM221, TMEM54, TPGS1, TSPAN13, TVP23C-CDRT4, VWA5B1, ZDHHC4P1, ZNF628 (PMID 39004390)
- CYP11A1, CYP11B1, CYP11B2, CYP17A1, CYP19A1, HMGCR, HSD3B2, STAR (PMID 35987080)

Fluorene-9-bisphenol results in increased expression of mRNA:
- ABT1P1, ACOX2, ANKRD22, APOBEC2, ARGFXP2, AS3MT, B3GNT4, BLACAT1, BTBD6P1, C12orf71, C17orf78, CCR8, CDCA3, CDRT4, CEACAM19, CENPUP2, CHD5, CHMP4C, CHN2, CORO1CP1, CORO7-PAM16, DIAPH3, DMC1, DSG3, ESRRB, ETF1P1, FAM90A25P, FGF5, FHIP1A, FNTAP2, FTOP1, GIMAP1-GIMAP5, GJA5, GLB1L3, GLULP4, GPR150, GPR79P, GUCY1B1, HMGB1P51, HS3ST2, HSP90AA5P, IFNL2, IFNL3, IL23R, JPH2, KDM4D, KL, KLK14, KLK2, KRT7, LEFTY1, LGALS4, LY75-CD302, MEIOB, MTND4P23, MYO5BP2, NR2F1, OIT3, OR9A2, PAK6, PAQR6, PCDHB2, PDCD6-AHRR, POM121L9P, PPP1R3G, PRDM16, RAPGEF4, RASGEF1A, RBP2, RGSL1, RPL31P49, RPL7AP2, RPL7P14, RPS12P27, RPS3AP49, RPS4XP3, RSL24D1P1, SCN4A, SCOCP1, SKP1P1, SLC24A3, SLC25A36P1, SLC35F3, SLC38A11, SPATA31H1, STAB2, TAS2R13, TMEM132C, CDC50CP, TNS4, TPPP2, TRMT9B, TUBBP10, UPK1A, URGCP-MRPS24, WSCD1, YBX2P1, ZNF165, ZNF177 (PMID 39004390)
- NR5A1 (PMID 35987080)

Fluorene-9-bisphenol results in increased expression of protein:
- CXCL8, IFNA2, IL1B, IL6, TNF (PMID 39004390)
- CDH1 (PMID 31327139)

Fluorene-9-bisphenol results in decreased expression of protein:
- CDH2, SNAI2, VIM (PMID 31327139)
- IL5 (PMID 39004390)
- NR5A1 (PMID 35987080)

Fluorene-9-bisphenol results in decreased activity of protein:
- HSD11B2 (PMID 36871355)
- HSD3B1 (PMID 39313105)

Fluorene-9-bisphenol binds to protein:
- ESR2 (PMID 31836225)

Fluorene-9-bisphenol affects the expression of mRNA:
- HSD17B1 (PMID 35987080)

Fluorene-9-bisphenol affects the activity of protein:
- TP53 (PMID 35435491)

Interactions in context:
- fluorene-9-bisphenol inhibits the reaction [Bucladesine results in increased expression of CYP11A1 mRNA] (PMID 35987080)
- fluorene-9-bisphenol inhibits the reaction [Bucladesine results in increased expression of CYP11B1 mRNA] (PMID 35987080)
- fluorene-9-bisphenol affects the reaction [Bucladesine results in increased expression of CYP11B2 mRNA] (PMID 35987080)
- fluorene-9-bisphenol inhibits the reaction [Bucladesine results in increased expression of CYP17A1 mRNA] (PMID 35987080)
- fluorene-9-bisphenol inhibits the reaction [Bucladesine results in increased expression of CYP19A1 mRNA] (PMID 35987080)
- fluorene-9-bisphenol inhibits the reaction [Bucladesine results in increased expression of CYP21A2 mRNA] (PMID 35987080)
- fluorene-9-bisphenol inhibits the reaction [[Estradiol co-treated with ESR1 protein] results in increased activity of NCOA2 protein] (PMID 28248286)
- fluorene-9-bisphenol inhibits the reaction [Estradiol results in increased activity of ESR1 protein] (PMID 28248286)
- fluorene-9-bisphenol inhibits the reaction [Estradiol results in increased activity of ESR2 protein] (PMID 28248286)
- fluorene-9-bisphenol inhibits the reaction [Bucladesine results in increased expression of HMGCR mRNA] (PMID 35987080)
- fluorene-9-bisphenol inhibits the reaction [Bucladesine results in decreased expression of HSD17B1 mRNA] (PMID 35987080)
- fluorene-9-bisphenol inhibits the reaction [Bucladesine results in increased expression of HSD3B2 mRNA] (PMID 35987080)
- fluorene-9-bisphenol inhibits the reaction [Bucladesine results in increased expression of NR5A1 mRNA] (PMID 35987080)
- fluorene-9-bisphenol inhibits the reaction [Bucladesine results in increased expression of NR5A1 protein] (PMID 35987080)
- fluorene-9-bisphenol inhibits the reaction [Bucladesine results in increased expression of STAR mRNA] (PMID 35987080)

Effects on cell and tissue processes:
- fluorene-9-bisphenol inhibits the reaction [Colforsin results in increased adenylate cyclase activity], in Adrenal Cortex (PMID 35987080)
- fluorene-9-bisphenol inhibits the reaction [Bucladesine results in increased aldosterone biosynthetic process], in Adrenal Cortex (PMID 35987080)
- fluorene-9-bisphenol results in decreased aldosterone biosynthetic process, in Adrenal Cortex (PMID 35987080)
- fluorene-9-bisphenol affects ATP biosynthetic process, in HCT116 Cells (PMID 35435491)
- fluorene-9-bisphenol metabolite affects ATP biosynthetic process, in HCT116 Cells (PMID 35435491)
- fluorene-9-bisphenol inhibits the reaction [Colforsin results in increased cAMP biosynthetic process], in Adrenal Cortex (PMID 35987080)
- fluorene-9-bisphenol results in increased cell death, in Adrenal Cortex (PMID 35987080)
- fluorene-9-bisphenol results in decreased cell population proliferation, in Adrenal Cortex (PMID 35987080)
- fluorene-9-bisphenol affects cellular metabolic process, in Neurons, Cell Line, Tumor, Spheroids, Cellular (PMID 38211720)
- fluorene-9-bisphenol results in decreased cellular metabolic process, in Endometrium, Cell Line, Tumor (PMID 31327139)
- fluorene-9-bisphenol results in decreased cellular metabolic process, in Neurons, Cell Line, Tumor (PMID 38211720)
- fluorene-9-bisphenol inhibits the reaction [Bucladesine results in increased cortisol biosynthetic process], in Adrenal Cortex (PMID 35987080)
- fluorene-9-bisphenol results in decreased cortisol biosynthetic process, in Adrenal Cortex (PMID 35987080)
- fluorene-9-bisphenol affects mitotic cell cycle process, in Neurons, Cell Line, Tumor, Spheroids, Cellular (PMID 38211720)
- [fluorene-9-bisphenol affects mitotic cell cycle process] which results in decreased mitotic S phase, in Neurons, Cell Line, Tumor, Spheroids, Cellular (PMID 38211720)
- fluorene-9-bisphenol results in increased negative regulation of cAMP-dependent protein kinase activity, in Adrenal Cortex (PMID 35987080)
- fluorene-9-bisphenol inhibits the reaction [Bucladesine results in increased positive regulation of cAMP-dependent protein kinase activity], in Adrenal Cortex (PMID 35987080)
- fluorene-9-bisphenol inhibits the reaction [Colforsin results in increased positive regulation of cAMP-dependent protein kinase activity], in Adrenal Cortex (PMID 35987080)
- fluorene-9-bisphenol affects progesterone secretion, in Trophoblasts, Cell Line, Tumor (PMID 39313105)
- [fluorene-9-bisphenol affects progesterone secretion] which results in decreased secretion of Progesterone, in Trophoblasts, Cell Line, Tumor (PMID 39313105)
- fluorene-9-bisphenol affects reactive oxygen species metabolic process, in Neurons, Cell Line, Tumor (PMID 38211720)
- fluorene-9-bisphenol affects reactive oxygen species metabolic process, in Neurons, Cell Line, Tumor, Spheroids, Cellular (PMID 38211720)
- [fluorene-9-bisphenol affects reactive oxygen species metabolic process] which affects the abundance of Reactive Oxygen Species, in Neurons, Cell Line, Tumor (PMID 38211720)
- [fluorene-9-bisphenol affects reactive oxygen species metabolic process] which affects the abundance of Reactive Oxygen Species, in Neurons, Cell Line, Tumor, Spheroids, Cellular (PMID 38211720)
- fluorene-9-bisphenol affects testosterone biosynthetic process, in Adrenal Cortex (PMID 35987080)
- fluorene-9-bisphenol affects the reaction [Bucladesine affects testosterone biosynthetic process], in Adrenal Cortex (PMID 35987080)
- fluorene-9-bisphenol results in decreased testosterone dehydrogenase [NAD(P)] activity, in Placenta, Microsomes (PMID 39313105)
- [fluorene-9-bisphenol results in decreased testosterone dehydrogenase [NAD(P)] activity] which results in decreased activity of HSD3B1 protein, in Placenta, Microsomes (PMID 39313105)
- fluorene-9-bisphenol results in decreased wound healing, spreading of cells, in Endometrium, Cell Line, Tumor (PMID 31327139)
